Curated chemical-gene interactions, Comparative Toxicogenomics Database
Organism: organism not stated

The compound results in decreased activity of protein:
- COMT (PMID 10651109)

Compound: Tolcapone (MeSH D000077867)
